Fig3B.ode (SBML model, repository matthiaskoenig/sbmlutils)

XPP model
This model was converted from XPP ode format to SBML using sbmlutils-0.1.5a6.
# XPP scripts for Figure 3B of # Maex R, Grinevich VP, Grinevich V, Budygin E, Bencherif M, Gutkin B (2014) # Understanding the role a7 nicotinic receptors play in dopamine efflux # in nucleus accumbens. ACS Chemical Neuroscience 5, 1032-1040. # # Implementation of the so-called activation model (drop in dopamine efflux # after TC-7020 administration is caused by activation of the a7 receptors # on GABA neurons or their glutamatergic afferents.
# Differences with Figure 2B are highlighted.
# Output is accumbal dopamine concentration in microM.
# Naming conventions # # V_ = membrane voltage of (neuron or neuron population) # R_ = release of (transmitter) # C_ = concentration of (transmitter) # I_ = membrane current of (channel or receptor) # P_ = presynatic membrane current of (receptor) # tau_ = time-constant of # tmin_ = minimum value of time-constant of # tmax_ = maximum value of time-constant of # inf_ = steady-state value of # act_ = level of activation of (receptor) # des_ = level of desensitisation of (receptor) # w_ = weight of # EC50_ = halfmax concentration of steady-state response # Ktau_ = halfmax concentration of time-constant # stim_ = stimulation by
# glu = glutamate or glu-ergic neuron (population) # dop = dopamine or dopamine-ergic neuron (population) # gab = gaba or gaba-ergic neuron (population) # ach = acetylcholine # nic = nicotine # a7 = alpha7-type nicACh receptor # a4b2 = alpha4-beta2-type nicACh receptor # bas = basal #
# Units # time seconds # concentration microMolar (nanoMolar in printed figures)
# Transfer functions (input-output) # sigmoid f(x) = 1/(1 + exp(-x)) # halfwave rectification hwr(x) = heav(x) * x # clipped at 0 and 1 clip(x) = (1 + (x-1) * (heav (1-x))) * heav(x) # Hill equation # Hill(x,K,n) = 1 / (1 + (K/x)^n) Hill(x,K,n) = x^n / (x^n + K^n) # competitive Hill ---THIS IS NEW and allows for competitive inhibition between up to three compounds --- compHill(x,y,z,wx,wy,wz,Kx,Ky,Kz,n) = \ (wx * x^n/(x^n + Kx^n * (1 + (y/Ky)^n + (z/Kz)^n))) + \ (wy * y^n/(y^n + Ky^n * (1 + (x/Kx)^n + (z/Kz)^n))) + \ (wz * z^n/(z^n + Kz^n * (1 + (x/Kx)^n + (y/Ky)^n))) # rectangular pulse rect_pulse(t,from,to,amp) = amp * (heav (t-from) - heav (t-to))
# THE MODEL (some of this code is based on Graupner & Gutkin)
# We now have two neuron populations sharing inputs from # glu neurons (mostly a7-driven) and through a4b2 receptors. # The parameter coefficients r and s specify the balance # between these inputs.
# DESENSITIZATION versus ACTIVATION model # par s=0.8,r=0.8 par s=0,r=0.7
# the dynamics of the dopaminergic neuron population V_dop
V_dop' = (-V_dop - I_gab + hwr (I_basDop + s*I_glu + r*I_b2)) / tau_Vdop
par tau_Vdop=0.02,I_basDop=0.1 aux aux_hwr=hwr (I_basDop + s*I_glu + r*I_b2)
# the dynamics of the gaba-ergic neuron population V_gab
V_gab' = (-V_gab + hwr ((1-s)*I_glu + (1-r)*I_b2)) / tau_Vgab
par tau_Vgab=0.02
# the (stationary) glutamatergic input I_glu to dopamine (and GABA) neurons
I_glu = w_glu * clip (V_glu + P_glu)
par w_glu=1,V_glu=0.1
# the (varying) gaba-ergic input I_gab to dopamine neurons
I_gab = w_gab * clip (V_gab + I_basGab)
aux auxI_gab=I_gab par w_gab=1.5 par I_basGab=-0.05 aux auxI_gab=I_gab
# the presynaptic facilitation of glu input to dopamine (and GABA) neurons
P_glu = P_a7
# the dynamics of presynaptic a7 receptors (same single variable for # glu inputs to dopamine cells in VTA and medium spiny neurons in striatum)
P_a7 = act_a7 * (1 - des_a7) aux auxP_a7=P_a7 aux auxact_a7=act_a7 aux auxsen_a7=1-des_a7
# /* activation of alpha7 */
act_a7' = (- act_a7 + inf_actA7) / tau_actA7
inf_actA7 = compHill(C_ach, C_nic, C_agA7, \ 1, w_actNicA7, w_actAgA7, \ EC50_A7ach, EC50_A7nic, EC50_A7ag, Hill_actA7)
par EC50_A7=80 par EC50_A7ach=68 par EC50_A7nic=13 par Hill_actA7=1.73 par EC50_A7ag=0.03 par w_actNicA7=0.8 par w_actAgA7=0.3 par tau_actA7=0.005
# /* desensitisation of alpha7 */
des_a7' = (- des_a7 + inf_desA7) / tau_desA7
inf_desA7 = compHill( 0, C_nic, C_agA7, \ 1, 1, 1, \ 1, IC50_A7nic, IC50_A7ag, Hill_desA7)
par IC50_A7nic=1.3 par IC50_A7ag=0.002 par Hill_desA7=2
tau_desA7 = tmin_desA7 + \ tmax_desA7 * (1 - inf_desA7) aux aux_tdA7=tau_desA7
par tmin_desA7=0.05 par tmax_desA7=120
# the dynamics of somatic a4b2 receptors on the soma/dendrite of dopamine neurons
I_b2 = act_b2 * (1 - des_b2)
aux auxI_b2=I_b2 aux auxact_b2=act_b2 aux auxsen_b2=1-des_b2
# /* activation of alpha4beta2 */
act_b2' = (- act_b2 + inf_actB2) / tau_actB2
inf_actB2 = compHill(C_ach, C_nic, C_agB2, \ 1, w_actNicB2, w_actAgB2, \ EC50_B2ach, EC50_B2nic, EC50_B2ag, Hill_actB2)
par EC50_actB2=30 par EC50_B2ach=30 par EC50_B2ag=30 par EC50_B2nic=0.23 par Hill_actB2=1.05 par w_actNicB2=2 par w_actAgB2=1 par tau_actB2=0.005
# /* desensitisation */
des_b2' = (- des_b2 + inf_desB2) / tau_desB2
inf_desB2 = Hill (C_nic + C_agB2, EC50_desB2, Hill_desB2)
tau_desB2 = tmin_desB2 + \ tmax_desB2 * Hill (Ktau_desB2, C_nic + C_agB2, Htau_desB2)
aux aux_tdB2=tau_desB2
par EC50_desB2=0.061 par Hill_desB2=0.5 par tmin_desB2=0.5 par tmax_desB2=600 par Ktau_desB2=0.11 par Htau_desB2=3
# the dynamics of dopamine release AND RE-UPTAKE # This is a bit complicated because for a fair comparison, all dopamine levels # are normalized to the same fixed baseline (about 50 nanoMolar). Hence we assume # that homeostatic mechanisms are at work that keep the baseline fixed under variable # parameter conditions (mostly varying cholinergic tones).
R_dop' = (C_basDop * (1 + (V_dop-ss_Vdop) / ss_Vdop) - R_dop) / tau_Rdop - R_dop * Vmax_Rdop / (R_dop + EC50_Rdop)
par tau_Rdop=0.2,P_a7bas=0.01 par C_basDop=0.1 # the following values are from Chen and Budygin 2007 par Vmax_Rdop=1.3 par EC50_Rdop=0.2
# the physiological (ach) and pharmacological (nic, specific a7 and a4b2 agonists) stimuli
# /* acetylcoline */ # THIS IS THE PARAMETER VARIED IN THE PLOT # par C_ach=0 # par C_ach=3 par C_ach=10
# /* nicotine */ stim_nic = bas_nic + rect_pulse (t, 66, 67, dose_Nic)
# DESENSITIZATION versus ACTIVATION model # par dose_Nic=5 par dose_nic=1
# we now simulate an alpha function as a second-order ode # the alpha-function is area normalized # to calculate its peak, take amplitude and divide by 10*e
C_nic_nic' = (-C_nic_nic + stim_nic)/tau1_nic C_nic' = (-C_nic + C_nic_nic)/tau2_nic
par tau1_nic=10,tau2_nic=10,bas_nic=0
# /* alpha7 agonist */
stim_a7 = rect_pulse (t, 36, 37, dose_Aga7)
# DESENSITIZATION versus ACTIVATION model # par dose_Aga7=0.3 par dose_Aga7=0.5
C_agA7A7' = (-C_agA7A7 + stim_a7) / tau1_agA7 C_agA7' = (-C_agA7 + C_agA7A7) / tau2_agA7
# DESENSITIZATION versus ACTIVATION model # par tau1_agA7=10,tau2_agA7=10 par tau1_agA7=10,tau2_agA7=100
# /* alpha4 beta2 agonist */
stim_b2 = rect_pulse (t, 60, 61, 0) C_agB2' = (-C_agB2 + stim_b2) / tau_agB2
par tau_agB2=10
# /* calculating the steady-states (in reverse order) */ ss_Ib2 = compHill( C_ach, 0, 0, \ 1, w_actNicB2, w_actAgB2, \ EC50_B2ach, EC50_B2nic, EC50_B2ag, Hill_actB2) ss_Pa7 = compHill( C_ach, 0, 0, \ 1, w_actNicA7, w_actAgA7, \ EC50_A7ach, EC50_A7nic, EC50_A7ag, Hill_actA7) ss_Pglu = ss_Pa7 ss_Iglu = w_glu * clip (V_glu + ss_Pglu) ss_Vgab = hwr ((1-s)*ss_Iglu + (1-r)*ss_Ib2) ss_Igab = w_gab * clip (ss_Vgab + I_basGab) ss_Vdop = - ss_Igab + hwr (I_basDop + s*ss_Iglu + r*ss_Ib2) # aux auxss_Vdop=ss_Vdop
# the initial conditions act_a7(0)=0 des_a7(0)=0 act_b2(0)=0 des_b2(0)=0 V_dop(0)=0 V_gab(0)=0 C_nic(0)=bas_nic C_nic_nic(0)=bas_nic
# the numerical parameters @ MAXSTOR=500000 @ BOUNDS=1e+8 @ DT=0.005 @ TOTAL=150 @ xlo=20 @ xhi=120 @ ylo=0 @ yhi=0.12 @ METHOD=rk @ NJMP=20 @ YP=r_dop done
This file has been produced by sbmlutils.
Copyright © 2017 Matthias Koenig
Redistribution and use of any part of this model, with or without modification, are permitted provided that the following conditions are met:
Redistributions of this SBML file must retain the above copyright notice, this list of conditions and the following disclaimer.
Redistributions in a different form must reproduce the above copyright notice, this list of conditions and the following disclaimer in the documentation and/or other materials provided with the distribution.


Rules and equations
- d(v_dop)/dt = (-v_dop - i_gab + hwr(i_basdop + s * i_glu + r * i_b2)) / tau_vdop
- d(v_gab)/dt = (-v_gab + hwr((1 - s) * i_glu + (1 - r) * i_b2)) / tau_vgab
- d(act_a7)/dt = (-act_a7 + inf_acta7) / tau_acta7
- d(des_a7)/dt = (-des_a7 + inf_desa7) / tau_desa7
- d(act_b2)/dt = (-act_b2 + inf_actb2) / tau_actb2
- d(des_b2)/dt = (-des_b2 + inf_desb2) / tau_desb2
- d(r_dop)/dt = (c_basdop * (1 + (v_dop - ss_vdop) / ss_vdop) - r_dop) / tau_rdop - r_dop * vmax_rdop / (r_dop + ec50_rdop)
- d(c_nic_nic)/dt = (-c_nic_nic + stim_nic) / tau1_nic
- d(c_nic)/dt = (-c_nic + c_nic_nic) / tau2_nic
- d(c_aga7a7)/dt = (-c_aga7a7 + stim_a7) / tau1_aga7
- d(c_aga7)/dt = (-c_aga7 + c_aga7a7) / tau2_aga7
- d(c_agb2)/dt = (-c_agb2 + stim_b2) / tau_agb2
- aux_hwr = hwr(i_basdop + s * i_glu + r * i_b2)
- i_glu = w_glu * clip(v_glu + p_glu)
- i_gab = w_gab * clip(v_gab + i_basgab)
- auxi_gab = i_gab
- p_glu = p_a7
- p_a7 = act_a7 * (1 - des_a7)
- auxp_a7 = p_a7
- auxact_a7 = act_a7
- auxsen_a7 = 1 - des_a7
- inf_acta7 = comphill(c_ach, c_nic, c_aga7, 1, w_actnica7, w_actaga7, ec50_a7ach, ec50_a7nic, ec50_a7ag, hill_acta7)
- inf_desa7 = comphill(0, c_nic, c_aga7, 1, 1, 1, 1, ic50_a7nic, ic50_a7ag, hill_desa7)
- tau_desa7 = tmin_desa7 + tmax_desa7 * (1 - inf_desa7)
- aux_tda7 = tau_desa7
- i_b2 = act_b2 * (1 - des_b2)
- auxi_b2 = i_b2
- auxact_b2 = act_b2
- auxsen_b2 = 1 - des_b2
- inf_actb2 = comphill(c_ach, c_nic, c_agb2, 1, w_actnicb2, w_actagb2, ec50_b2ach, ec50_b2nic, ec50_b2ag, hill_actb2)
- inf_desb2 = hill(c_nic + c_agb2, ec50_desb2, hill_desb2)
- tau_desb2 = tmin_desb2 + tmax_desb2 * hill(ktau_desb2, c_nic + c_agb2, htau_desb2)
- aux_tdb2 = tau_desb2
- stim_nic = bas_nic + rect_pulse(t, 66, 67, dose_nic)
- stim_a7 = rect_pulse(t, 36, 37, dose_aga7)
- stim_b2 = rect_pulse(t, 60, 61, 0)
- ss_ib2 = comphill(c_ach, 0, 0, 1, w_actnicb2, w_actagb2, ec50_b2ach, ec50_b2nic, ec50_b2ag, hill_actb2)
- ss_pa7 = comphill(c_ach, 0, 0, 1, w_actnica7, w_actaga7, ec50_a7ach, ec50_a7nic, ec50_a7ag, hill_acta7)
- ss_pglu = ss_pa7
- ss_iglu = w_glu * clip(v_glu + ss_pglu)
- ss_vgab = hwr((1 - s) * ss_iglu + (1 - r) * ss_ib2)
- ss_igab = w_gab * clip(ss_vgab + i_basgab)
- ss_vdop = -ss_igab + hwr(i_basdop + s * ss_iglu + r * ss_ib2)
- t = time

Functions
- max(x, y) = {x if x > y; otherwise y}
- min(x, y) = {x if x < y; otherwise y}
- heav(x) = {0 if x < 0; 0.5 if x = 0; 1 if x > 0}
- mod(x, y) = {x - y * ceiling(x / y) if x < 0 xor y < 0; otherwise x - y * floor(x / y)}
- f(x) = 1 / (1 + exp(-x))
- hwr(x) = heav(x) * x
- clip(x) = (1 + (x - 1) * heav(1 - x)) * heav(x)
- hill(x, k, n) = x^n / (x^n + k^n)
- comphill(x, y, z, wx, wy, wz, kx, ky, kz, n) = wx * x^n / (x^n + kx^n * (1 + (y / ky)^n + (z / kz)^n)) + wy * y^n / (y^n + ky^n * (1 + (x / kx)^n + (z / kz)^n)) + wz * z^n / (z^n + kz^n * (1 + (x / kx)^n + (y / ky)^n))
- rect_pulse(t, from, to, amp) = amp * (heav(t - from) - heav(t - to))

Parameters
s = 0; r = 0.7; tau_vdop = 0.02; i_basdop = 0.1; tau_vgab = 0.02; w_glu = 1; v_glu = 0.1; w_gab = 1.5; i_basgab = -0.05; ec50_a7 = 80; ec50_a7ach = 68; ec50_a7nic = 13
hill_acta7 = 1.73; ec50_a7ag = 0.03; w_actnica7 = 0.8; w_actaga7 = 0.3; tau_acta7 = 0.005; ic50_a7nic = 1.3; ic50_a7ag = 0.002; hill_desa7 = 2; tmin_desa7 = 0.05; tmax_desa7 = 120; ec50_actb2 = 30; ec50_b2ach = 30
ec50_b2ag = 30; ec50_b2nic = 0.23; hill_actb2 = 1.05; w_actnicb2 = 2; w_actagb2 = 1; tau_actb2 = 0.005; ec50_desb2 = 0.061; hill_desb2 = 0.5; tmin_desb2 = 0.5; tmax_desb2 = 600; ktau_desb2 = 0.11; htau_desb2 = 3
tau_rdop = 0.2; p_a7bas = 0.01; c_basdop = 0.1; vmax_rdop = 1.3; ec50_rdop = 0.2; c_ach = 10; dose_nic = 1; tau1_nic = 10; tau2_nic = 10; bas_nic = 0; dose_aga7 = 0.5; tau1_aga7 = 10
tau2_aga7 = 100; tau_agb2 = 10; act_a7 = 0; des_a7 = 0; act_b2 = 0; des_b2 = 0; v_dop = 0; v_gab = 0; c_nic = 0; c_nic_nic = 0; r_dop = 0; c_aga7a7 = 0
c_aga7 = 0; c_agb2 = 0

Initial assignments
- c_nic = bas_nic
- c_nic_nic = bas_nic